CYB5B (Homo sapiens): relations recorded in Comparative Toxicogenomics Database
Gene-to-gene relations here were derived automatically, often by joining two papers through a shared chemical. They need not mean that one gene acts on the other.

CYB5B controls consumption of N(4)-hydroxycytidine [PMID 22924387]; benzamidoxime [PMID 22924387]; sulfamethoxazole hydroxylamine [PMID 25170804].
CYB5B has its expression controlled by NOG [PMID 27188386].
CYB5B has its state changed by OGA.
CYB5B is affected by 3-methylcholanthrene [PMID 20348232]; Copper [PMID 20971185]; N(alpha)-methyl-L-tryptophan [PMID 31054353]; Resveratrol [PMID 23557933]; acrolein [PMID 32699268]; aflatoxin B1 [PMID 27153756]; alpha-pinene [PMID 32699268]; atrazine [PMID 22378314]; benzo[a]pyrene [PMID 27901495]; bisphenol A [PMID 30903817]; cadmium atom [PMID 35301059]; caffeine [PMID 35688186]; carbamazepine [PMID 25979313]; chloropicrin [PMID 26352163]; cisplatin [PMID 27594783]; cobalt dichloride [PMID 19376846, 24386269]; copper(II) sulfate [PMID 19549813]; coumestrol [PMID 19167446]; cyclosporin A [PMID 20106945, 25562108]; dicrotophos [PMID 28302478]; diuron [PMID 35967413]; dorsomorphin [PMID 27188386]; enzyme inhibitor [PMID 23301498]; ethyl methanesulfonate [PMID 23649840]; formaldehyde [PMID 23649840].
CYB5B is affected by hydrogen peroxide [PMID 20044591]; ivermectin [PMID 32959892]; methyl methanesulfonate [PMID 23649840]; methylmercury chloride [PMID 28001369]; nickel atom [PMID 23195993]; ozone [PMID 32699268, 35430440]; paracetamol [PMID 21420995, 25704631]; perfluorononanoic acid [PMID 25812627]; perfluorooctane-1-sulfonic acid [PMID 25812627]; perfluorooctanoic acid [PMID 25812627, 26879310]; phenethyl isothiocyanate; piroxicam [PMID 21858171]; potassium dichromate [PMID 23718831]; progesterone [PMID 18070364, 23018184]; sulindac sulfide [PMID 12734198]; temozolomide [PMID 31758290]; thapsigargin [PMID 22378314]; trichostatin A [PMID 15901671, 24935251, 26272509, 27188386]; tunicamycin [PMID 22378314]; valproic acid [PMID 23179753]; volatile organic compound [PMID 32699268]; vorinostat [PMID 27188386].
CYB5B is in a complex with AHR.